Pathway: betaine biosynthesis via choline pathway
Organism: Staphylococcus aureus (strain Mu50 / ATCC 700699)

Class: Amine and polyamine biosynthesis

Sub-pathway: betaine aldehyde from choline (cytochrome c reductase route)
Step 1 of 1: Oxygen-dependent choline dehydrogenase, gene betA (SAV2612), UniProt P60336, EC 1.1.99.1, 1.2.1.8
  choline + A = betaine aldehyde + AH2 [RHEA:17433]
  betaine aldehyde + NAD(+) + H2O = glycine betaine + NADH + 2 H(+) [RHEA:15305]
  Cofactors: FAD
  Evidence for the pathway: by sequence model
